protein BNI4
KEGG ortholog K18638
Symbol: BNI4

[Genes in model organisms]
  Saccharomyces cerevisiae (budding yeast): BNI4
